Tmod3 (MGI:MGI:1355315)
Organism: Mus musculus
Type: Gene Ontology causal activity model

Annotated activities:
- Tmod3 has microtubule minus-end binding [sequence orthology: GO_REF:0000008]
- Tmod3 acts causally upstream of or within cell motility [sequence orthology: GO_REF:0000008]
- Tmod3 acts causally upstream of or within positive regulation of mitotic cell cycle phase transition [mutant phenotype: PMID 24159174]
- Tmod3 acts causally upstream of or within pointed-end actin filament capping [sequence orthology: GO_REF:0000008]
- Tmod3 acts causally upstream of or within erythrocyte development [mutant phenotype: PMID 24159174]
- Tmod3 acts causally upstream of or within actin cytoskeleton organization (occurs in erythroblast) [mutant phenotype: PMID 24159174]
- Tmod3 has protein binding; input Ypel4 [physical interaction: PMID 34354145]
- Tmod3 has tropomyosin binding [direct assay: PMID 20368620]
Other statements:
- Tmod3 (located in lamellipodium) [sequence orthology: GO_REF:0000008]
- Tmod3 (located in ruffle) [sequence orthology: GO_REF:0000008]
- Tmod3 (located in striated muscle thin filament) [direct assay: PMID 20368620]
- Tmod3 (part of filamentous actin) [sequence orthology: GO_REF:0000008]